Caption: The carrier import pathway. The import pathway of carrier proteins can be divided into five distinct stages as depicted. Cytosolic chaperones keep carrier proteins import-competent and facilitate the binding to the Tom70 receptor. Following translocation through the TOM complex, small Tim complexes serve as chaperones to facilitate transfer of hydrophobic carrier proteins into the TIM22 complex. The TIM22 complex mediates the lateral insertion of carriers into the inner membrane where they fold into their final monomeric structure
Paper: Biogenesis and function of the mitochondrial solute carrier (SLC25) family in yeast. Celina Nauerz, et al. Biol Chem. 2025 Jun 24;406(10-12). PMC12783890, F2
Pathway figure: Carrier import pathway
